BioModels BIOMD0000000867: Coulibaly2019 - Interleukin-15 Signaling in HIF-1a Regulation in Natural Killer Cells

Organism: Homo sapiens
Publication: PMID 31681292
Annotated as: NCIT:C17380, NCIT:C12536, NCIT:C20214, NCIT:C20517, NCIT:C28664

This is a mathematical model comprised of non-linear ordinary differential equations describing the dynamic relationship between hypoxia-inducible factor-1 alpha (HIF-1a) mRNA, HIF-1a protein, and interleukin-15-mediated upstream signalling events in natural killer cells from human blood. Regulatory expressions are also included for mammalian target of rapamycin (mTOR), nuclear factor-kappa beta, and signal transducer and activator of transcription 3 (STAT3).

Compartments: compartment (size 1) CL:0000623

Species
- y1_IL-15: symbol y1_IL_15; initial 1; NCIT:C20517
- y2_Akt: initial 1; NCIT:C41625
- y3_mTOR: initial 1; PR:000003041
- y4_HIF-1a: symbol y4_HIF_1a; initial 0.05; NCIT:C20214
- y5_HIF-1b: symbol y5_HIF_1b; initial 1; NCIT:C28553
- y6_HIF-1_Complex: symbol y6_HIF_1_Complex; initial 0.05; NCIT:C28553; NCIT:C20214; NCIT:C19398
- y7_NF-KB: symbol y7_NF_KB; initial 1; NCIT:C17380
- y8_STAT3: initial 1; NCIT:C28664
- y9_HIF-1a_mRNA: symbol y9_HIF_1a_mRNA; initial 1; NCIT:C20214; NCIT:C813
- y10_HIF-1a-aOH: symbol y10_HIF_1a_aOH; initial 0.9; NCIT:C20214

Reactions
1. IL-15_External_Regulation: (nothing) => y1_IL-15
   rate = compartment * Constant_flux__irreversible(a1)
2. IL-15_Basal_Decay: y1_IL-15 => (nothing)
   rate = compartment * d1 * y1_IL_15
3. AKT_Basal_Activation: (nothing) => y2_Akt
   rate = compartment * Constant_flux__irreversible(a2)
   NCIT:C64382
4. AKT_Activation_IL-15: (nothing) => y2_Akt
   modifier: y1_IL-15 (raises the rate)
   rate = compartment * Function_for_AKT_Activation_IL_15(k1, y1_IL_15)
   NCIT:C64382, NCIT:C20517
5. AKT_Activation_STAT3: (nothing) => y2_Akt
   modifier: y8_STAT3 (raises the rate)
   rate = compartment * Function_for_AKT_Activation_STAT3(kS, y8_STAT3, n2, xi28)
   NCIT:C64382, NCIT:C28664
6. AKT_Decay: y2_Akt => (nothing)
   rate = compartment * d2 * y2_Akt
7. mTOR_Activation: (nothing) => y3_mTOR
   modifiers: y2_Akt (raises the rate), y6_HIF-1_Complex (lowers the rate)
   rate = compartment * Function_for_mTOR_Activation(a3, k2, y2_Akt, alpha1, alpha2, y6_HIF_1_Complex, R)
   NCIT:C64382
8. mTOR_Decay: y3_mTOR => (nothing)
   rate = compartment * d3 * y3_mTOR
9. STAT3_Decay: y8_STAT3 => (nothing)
   rate = compartment * d8 * y8_STAT3
10. NF-KB_Basal_Activation: (nothing) => y7_NF-KB
   rate = compartment * Constant_flux__irreversible(a7)
   NCIT:C64382
11. NF-KB_Decay: y7_NF-KB => (nothing)
   rate = compartment * d7 * y7_NF_KB
12. NF-KB_Activation_IL-15: (nothing) => y7_NF-KB
   modifier: y1_IL-15 (raises the rate)
   rate = compartment * Function_for_AKT_Activation_IL_15(k7, y1_IL_15)
   NCIT:C64382, NCIT:C20517
13. NF-KB_Activation_mTOR: (nothing) => y7_NF-KB
   modifier: y3_mTOR (raises the rate)
   rate = compartment * Function_for_AKT_Activation_IL_15(k15, y3_mTOR)
   NCIT:C64382
14. NF-KB_Activation_HIF-1_Complex: (nothing) => y7_NF-KB
   modifier: y6_HIF-1_Complex (raises the rate)
   rate = compartment * Function_for_AKT_Activation_IL_15(k14, y6_HIF_1_Complex)
   NCIT:C64382
15. HIF-1a_mRNA_Synthesis_Basal (transcription): (nothing) => y9_HIF-1a_mRNA
   rate = compartment * Constant_flux__irreversible(a9)
16. HIF-1a_mRNA_Degradation: y9_HIF-1a_mRNA => (nothing)
   rate = compartment * d9 * y9_HIF_1a_mRNA
17. HIF-1a_mRNA_Regulation_NF-KB: (nothing) => y9_HIF-1a_mRNA
   modifier: y7_NF-KB (raises the rate)
   rate = compartment * Function_for_AKT_Activation_IL_15(k9, y7_NF_KB)
   NCIT:C64382
18. HIF-1a_mRNA_Regulation_STAT3: (nothing) => y9_HIF-1a_mRNA
   modifier: y8_STAT3 (raises the rate)
   rate = compartment * Function_for_AKT_Activation_IL_15(k3, y8_STAT3)
   NCIT:C64382, NCIT:C28664
19. HIF-1a_Translation (translation): (nothing) => y4_HIF-1a
   modifier: y9_HIF-1a_mRNA (raises the rate)
   rate = compartment * Function_for_AKT_Activation_IL_15(kalpha, y9_HIF_1a_mRNA)
20. HIF-1a_Decay: y4_HIF-1a => (nothing)
   rate = compartment * d4 * y4_HIF_1a
21. HIF-1a_Association_HIF-1b: y4_HIF-1a + y5_HIF-1b => y6_HIF-1_Complex
   rate = compartment * k4 * y4_HIF_1a * y5_HIF_1b
22. HIF-1_Complex_Dissociation (dissociation): y6_HIF-1_Complex => y4_HIF-1a + y5_HIF-1b
   rate = compartment * k5 * y6_HIF_1_Complex
23. HIF-1a_Hydroxylation_PHD: y4_HIF-1a => (nothing)
   modifier: y6_HIF-1_Complex (raises the rate)
   rate = compartment * Function_for_HIF_1a_Hydroxylation_PHD(k13, K_O2, y4_HIF_1a, delta, y6_HIF_1_Complex, a11, xi44, rho6, D)
   NCIT:C157205
24. HIF-1a_Hydroxylation_FIH: y4_HIF-1a => y10_HIF-1a-aOH
   rate = compartment * Function_for_HIF_1a_Hydroxylation_FIH(k10, K_O2, phi, y4_HIF_1a, xi4, rho6, D)
   NCIT:C157205
25. HIF-1a-aOH_Dehydroxylation: y10_HIF-1a-aOH => y4_HIF-1a
   rate = compartment * k11 * y10_HIF_1a_aOH
   NCIT:C64914, NCIT:C64370
26. HIF-1a-aOH_Hydroxylation_PHD: y10_HIF-1a-aOH => (nothing)
   modifier: y6_HIF-1_Complex (raises the rate)
   rate = compartment * Function_for_HIF_1a_aOH_Hydroxylation_PHD(k12, K_O2, y10_HIF_1a_aOH, delta, y6_HIF_1_Complex, a11, xi10)
   NCIT:C157205
27. HIF-1a-aOH_Decay: y10_HIF-1a-aOH => (nothing)
   rate = compartment * d10 * y10_HIF_1a_aOH
28. HIF-1b_Expression_Constitutive: (nothing) => y5_HIF-1b
   rate = compartment * Constant_flux__irreversible(a5)
29. HIF-1b_Decay: y5_HIF-1b => (nothing)
   rate = compartment * d5 * y5_HIF_1b
30. HIF-1_Complex_Decay: y6_HIF-1_Complex => (nothing)
   rate = compartment * d6 * y6_HIF_1_Complex
31. STAT3_Activation: (nothing) => y8_STAT3
   modifiers: y3_mTOR (raises the rate), y1_IL-15 (raises the rate)
   rate = compartment * Function_for_STAT3_Activation(a8, k8, y3_mTOR, k6, rho4, D, y1_IL_15, rho3, S3)
   NCIT:C64382

Rules and equations
- d8 = k8
- IL_15_Fold_Change = y1_IL_15 / Metabolite_0
- HIF_1a_Total_Fold_Change = (y4_HIF_1a + y6_HIF_1_Complex + y10_HIF_1a_aOH) / (Metabolite_3 + Metabolite_5 + Metabolite_9)

Functions
- Constant_flux__irreversible(v) = v
- Function_for_STAT3_Activation(a8, k8, y3, k6, rho4, D, y1, rho3, S3) = (a8 + k8 * y3 + k6 * (1 - rho4 * D) * y1) * (1 - rho3 * S3)
- Function_for_AKT_Activation_STAT3(kS, y8, n2, xi28) = kS * y8^n2 / (xi28^n2 + y8^n2)
- Function_for_mTOR_Activation(a3, k2, y2, alpha1, alpha2, y6, R) = (a3 + k2 * y2) * alpha1 * (1 - R) / (alpha2 * y6)
- Function_for_HIF_1a_Hydroxylation_PHD(k13, K_O2, y4, delta, y6, a11, xi44, rho6, D) = k13 * K_O2 * y4 * (delta * y6 + a11) * (1 - rho6 * D) / (xi44 + y4)
- Function_for_AKT_Activation_IL_15(k1, y1) = k1 * y1
- Function_for_HIF_1a_Hydroxylation_FIH(k10, K_O2, phi, y4, xi4, rho6, D) = k10 * K_O2 * phi * y4 * (1 - rho6 * D) / (xi4 + y4)
- Function_for_HIF_1a_aOH_Hydroxylation_PHD(k12, K_O2, y10, delta, y6, a11, xi10) = k12 * K_O2 * y10 * (delta * y6 + a11) / (xi10 + y10)

Parameters
a1 = 0; a2 = 0.848; a3 = 0.037; a7 = 0; a8 = 0; a9 = 0; a11 = 4.17; rho6 = 0.99; K_O2 = 0.96; k1 = 2e-05; k2 = 0.307; k5 = 75.895
k10 = 421.353; k11 = 0.211; k12 = 0.061; k15 = 0.088; kS = 0.0009; n2 = 2; xi28 = 38.44; delta = 200; xi4 = 15.018; xi44 = 128.022; a5 = 0.211; d1 = 0.062
d2 = 0.848; d3 = 0.919; d4 = 0.623; d5 = 0.196; d6 = 0.301; d7 = 0.914; d9 = 0.934; d10 = 0.935; rho3 = 1; rho4 = 0.863; k3 = 0.181; k4 = 76.196
k6 = 25.001; k7 = 2.903; k8 = 0.577; k9 = 0.753; k13 = 12.152; k14 = 16.528; kalpha = 1.034; xi10 = 8.127; phi = 0.829; alpha1 = 1.163; alpha2 = 0.386; D = 1
R = 0; S3 = 0; Metabolite_9 (Initial for y10_HIF-1a-aOH) = 0.9; Metabolite_0 (Initial for y1_IL-15) = 1; Metabolite_3 (Initial for y4_HIF-1a) = 0.05; Metabolite_5 (Initial for y6_HIF-1_Complex) = 0.05

Initial assignments
- Metabolite_9 = y10_HIF_1a_aOH
- Metabolite_0 = y1_IL_15
- Metabolite_3 = y4_HIF_1a
- Metabolite_5 = y6_HIF_1_Complex